Pathway: pentose phosphate pathway
Organism: Leifsonia xyli subsp. xyli (strain CTCB07)

Class: Carbohydrate degradation

Sub-pathway: D-glyceraldehyde 3-phosphate and beta-D-fructose 6-phosphate from D-ribose 5-phosphate and D-xylulose 5-phosphate (non-oxidative stage)
Step 2 of 3: Transaldolase, gene tal (Lxx11610), UniProt Q6AF36, EC 2.2.1.2
  D-sedoheptulose 7-phosphate + D-glyceraldehyde 3-phosphate = D-erythrose 4-phosphate + beta-D-fructose 6-phosphate [RHEA:17053]
  Location: Cytoplasm
  Evidence for the pathway: by sequence model
